Candidate Mus musculus genes, from OCR of the figure and alias matching: Hc, Cyp27a1, Sult2a1

Caption: Cholesterol is hydroxylated by CYP27A1 in the mitochondria to 25HC, which is subsequently sulfated at the 3β-position by SULT2B1b to form 25HC3S and further sulfated at the 25-hydroxyl group by SULT2A1 in cytosol to synthesize 25HCDS.
Paper: Identification of Novel Regulatory Cholesterol Metabolite, 5-Cholesten, 3β,25-Diol, Disulfate. Shunlin Ren, et al. PLoS One. 2014;9(7):e103621. PMC4114806, F6
Pathway figure: Identification of Novel Regulatory Cholesterol Metabolite, 5-Cholesten, 3B,25-Diol, Disulfate
